EC 4.2.3.204: valerianol synthase (BRENDA)

Protein:
- Camellia hiemalis [Hattan 2018]

Natural substrates and products:
- (2E,6E)-farnesyl diphosphate + H2O -> valerianol + hedycaryol + diphosphate; Camellia hiemalis [Hattan 2018]

Source tissue:
- flower; Camellia hiemalis [Hattan 2018]

Subunits:
- x * 64100, calculated from amino acid sequence; Camellia hiemalis [Hattan 2018]

Cloning:
- expressed in Escherichia coli BL21-CodonPlus (DE3) cells; Camellia hiemalis [Hattan 2018]

Names used:
- TPS1; Camellia hiemalis [Hattan 2018]

References:
[Hattan 2018] Hattan, J.I.; Shindo, K.; Sasaki, T.; Ohno, F.; Tokuda, H.; Ishikawa, K.; Misawa, N. Identification of novel sesquiterpene synthase genes that mediate the biosynthesis of valerianol, which was an unknown ingredient of tea (2018), Sci. Rep., 8, 12474 .